EC 2.4.1.344: type 2 galactoside alpha-(1,2)-fucosyltransferase

Reaction catalysed:
- a beta-D-galactosyl-(1->4)-N-acetyl-beta-D-glucosaminyl derivative + GDP-beta-L-fucose = an alpha-L-Fuc-(1->2)-beta-D-Gal-(1->4)-beta-D-GlcNAc derivative + GDP + H(+)
Other names: alpha-(1->2)-L-fucosyltransferase; alpha-2-fucosyltransferase; alpha-2-L-fucosyltransferase; beta-galactoside alpha(1->2)fucosyltransferase; blood group H alpha-2-fucosyltransferase; blood-group substance H-dependent fucosyltransferase; GDP fucose-lactose fucosyltransferase; guanosine diphosphofucose-beta-D-galactosyl-alpha-2-L-fucosyltransferase; guanosine diphosphofucose-galactoside 2-L-fucosyltransferase; guanosine diphosphofucose-galactosylacetylglucosaminylgalactosylglucosylceramide alpha-L-fucosyltransferase; guanosine diphosphofucose-glycoprotein 2-alpha-fucosyltransferase; guanosine diphosphofucose-glycoprotein 2-alpha-L-fucosyltransferase; guanosine diphosphofucose-lactose fucosyltransferase; guanosine diphospho-L-fucose-lactose fucosyltransferase; H-gene-encoded beta-galactoside alpha(1->2)fucosyltransferase
Comments:
- The enzyme acts on a glycoconjugates where the substituent is a glycoprotein or glycosphingolipid.
- The recognized moiety of the substrate is known as a type 2 histo-blood group antigen precursor disaccharide, and the action of the enzyme produces an H type 2 antigen. cf. EC 2.4.1.69.
Class: Transferases (EC 2.-.-.-) > Glycosyltransferases (EC 2.4.-.-) > Hexosyltransferases (EC 2.4.1.-)
Rhea reactions: a beta-D-galactosyl-(1->4)-N-acetyl-beta-D-glucosaminyl derivative + GDP-beta-L-fucose = an alpha-L-Fuc-(1->2)-beta-D-Gal-(1->4)-beta-D-GlcNAc derivative + GDP + H(+) (RHEA:50668)
Pathways recorded on its proteins:
- Protein modification; protein glycosylation (31)

Swiss-Prot proteins (31 in 23 organisms):
- Alouatta belzebul (Red-handed howler monkey): FUT1 (Q866E1)
- Alouatta caraya (Black howler monkey): FUT1 (Q866E4)
- Aotus azarae (Azara's night monkey) (Simia azarae): FUT1 (Q866E6)
- Aotus nancymaae (Ma's night monkey): FUT1 (Q866E7)
- Ateles belzebuth (White-bellied spider monkey): FUT1 (Q866C7)
- Bos taurus (Bovine): FUT1 (F6Q1T7), FUT2 (Q28113)
- Gorilla gorilla gorilla (Western lowland gorilla): FUT1 (Q9TUD4), FUT2 (O77486)
- Homo sapiens (Human): FUT1 (P19526), FUT2 (Q10981)
- Hylobates lar (Lar gibbon) (White-handed gibbon): FUT2 (Q9TTC7)
- Lagothrix lagotricha (Brown woolly monkey) (Humboldt's woolly monkey): FUT1 (Q866C9)
- Leontocebus fuscicollis (Brown-mantled tamarin) (Saguinus fuscicollis): FUT1 (Q866D2)
- Leontopithecus chrysomelas (Golden-headed lion tamarin) (Midas chrysomelas): FUT1 (Q866D6)
- Mico humeralifer (Black and white tassel-ear marmoset) (Callithrix humeralifera): FUT1 (Q866D9)
- Mus musculus (Mouse): Fut1 (O09160), Fut2 (Q9JL27)
- Oryctolagus cuniculus (Rabbit): FUT1 (Q10979), FUT2 (Q10983)
- Pan troglodytes (Chimpanzee): FUT1 (Q9TUD6), FUT2 (O77485)
- Plecturocebus brunneus (Brown titi monkey) (Callicebus brunneus): FUT1 (Q866C5)
- Pongo pygmaeus (Bornean orangutan): FUT2 (O77487)
- Rattus norvegicus (Rat): Fut1 (Q10980), Fut2 (Q10984)
- Saimiri boliviensis boliviensis (Bolivian squirrel monkey): FUT1 (Q866F0)
- Saimiri sciureus (Common squirrel monkey): FUT1 (Q866F1)
- Sapajus apella (Brown-capped capuchin) (Cebus apella): FUT1 (Q866E8)
- Sus scrofa (Pig): FUT1 (Q29043), FUT2 (Q10982)
